Organism: Methylorubrum populi (strain ATCC BAA-705 / NCIMB 13946 / BJ001) (Methylobacterium populi)

Sub-pathway: L-isoleucine from 2-oxobutanoate
Step 2 of 4: Ketol-acid reductoisomerase (NADP(+)), gene ilvC (Mpop_0361), UniProt B1ZI53, EC 1.1.1.86
  (2R)-2,3-dihydroxy-3-methylbutanoate + NADP(+) = (2S)-2-acetolactate + NADPH + H(+) [RHEA:22068]
  (2R,3R)-2,3-dihydroxy-3-methylpentanoate + NADP(+) = (S)-2-ethyl-2-hydroxy-3-oxobutanoate + NADPH + H(+) [RHEA:13493]
  Cofactors: Mg(2+)
  Evidence for the pathway: by sequence model

Pathway: L-isoleucine biosynthesis (amino-acid biosynthesis) in Methylorubrum populi (strain ATCC BAA-705 / NCIMB 13946 / BJ001) (Methylobacterium populi).
